# Phosphorylated serine/threonine-protein kinase HSL1 (Serine/threonine-protein kinase HSL1, HSL1, UniProt P34244)

Organism: Saccharomyces cerevisiae S288C
Modifications: Phosphate on HSL1
EC: 2.7.11.1

## Regulation
Mitogen-activated protein kinase HOG1 inhibits (-) Phosphorylated serine/threonine-protein kinase HSL1

## Function
Nim1p-related protein kinase; septin-binding kinase that localizes to the bud neck septin ring and regulates the morphogenesis checkpoint; phosphorylates Hsl7p and cooperates with Elm1p to recruit Hsl7p to the mother-bud neck, as a prerequisite for the subsequent recruitment, phosphorylation, and degradation of Swe1p; autophosphorylation enhances interactions with Hsl7p. - Yeast Genome